pathway: Cofactors, Vitamins, Prosthetic Groups, Pigments

ModelSEED model template for Gram-positive bacteria, version 7. Each reaction is followed by the functional roles that bring it into a model.

S-Adenosyl-L-methionine + 2 H+ + Cobalt-precorrin 2 <=> S-Adenosyl-homocysteine + Cobalt-precorrin 3 (rxn04046; conditional)
  requires: Cobalt-precorrin-2 C(20)-methyltransferase (EC 2.1.1.151)
NADP + S-(Hydroxymethyl)glutathione <=> NADPH + H+ + S-Formylglutathione (rxn04938; conditional)
  requires: S-(hydroxymethyl)glutathione dehydrogenase (EC 1.1.1.284)
S-Adenosyl-L-methionine + UroporphyrinogenIII <=> S-Adenosyl-homocysteine + H+ + Precorrin 1 (rxn05005; conditional)
  requires: Uroporphyrinogen-III methyltransferase (EC 2.1.1.107)
S-Adenosyl-L-methionine + Precorrin 1 <=> S-Adenosyl-homocysteine + Precorrin 2 (rxn05006; conditional)
  requires: Uroporphyrinogen-III methyltransferase (EC 2.1.1.107)
ATP + CoA + fa1 => PPi + AMP + fa1coa (rxn05247; conditional)
  requires: Long-chain-fatty-acid--CoA ligase (EC 6.2.1.3)
ATP + CoA + fa4 => PPi + AMP + fa4coa (rxn05248; conditional)
  requires: Long-chain-fatty-acid--CoA ligase (EC 6.2.1.3)
ATP + CoA + fa3 => PPi + AMP + fa3coa (rxn05249; conditional)
  requires: Long-chain-fatty-acid--CoA ligase (EC 6.2.1.3)
ATP + CoA + fa6 => PPi + AMP + fa6coa (rxn05250; conditional)
  requires: Long-chain-fatty-acid--CoA ligase (EC 6.2.1.3)
ATP + CoA + fa12 => PPi + AMP + fa12coa (rxn05251; conditional)
  requires: Long-chain-fatty-acid--CoA ligase (EC 6.2.1.3)
ATP + CoA + fa11 => PPi + AMP + fa11coa (rxn05252; conditional)
  requires: Long-chain-fatty-acid--CoA ligase (EC 6.2.1.3)
ATP + CoA + Myristic acid => PPi + AMP + H+ + Myristoyl-CoA (rxn05736; conditional)
  requires: Long-chain-fatty-acid--CoA ligase (EC 6.2.1.3)
S-Adenosyl-L-methionine + S + Dethiobiotin => L-Methionine + H+ + BIOT + 5'-Deoxyadenosine (rxn08180; conditional)
H2O [cytosol] + ATP [cytosol] + BIOT [extracellular] => ADP [cytosol] + Phosphate [cytosol] + H+ [cytosol] + BIOT [cytosol] (rxn05223; conditional)
  requires: Substrate-specific component BioY of biotin ECF transporter AND Transmembrane component BioN of energizing module of biotin ECF transporter AND ATPase component BioM of energizing module of biotin ECF transporter
3 Fumarate + ProtoporphyrinogenIX <=> 3 Succinate + Protoporphyrin (rxn09180; conditional)
  requires: Protoporphyrinogen IX oxidase, oxygen-independent, HemG (EC 1.3.-.-) OR Protoporphyrinogen IX oxidase, oxygen-independent, HemG
ATP + CoA + octadecenoate => PPi + AMP + Octadecenoyl-CoA (rxn09448; conditional)
  requires: Long-chain-fatty-acid--CoA ligase (EC 6.2.1.3)
ATP + CoA + ocdca => PPi + AMP + H+ + strcoa (rxn09449; conditional)
  requires: Long-chain-fatty-acid--CoA ligase (EC 6.2.1.3)
ATP + CoA + hexadecenoate => PPi + AMP + Hexadecenoyl-CoA (rxn09450; conditional)
  requires: Long-chain-fatty-acid--CoA ligase (EC 6.2.1.3)
H2O + 2 ATP + 2 L-Glutamine + Hydrogenobyrinate => 2 ADP + PPi + 2 L-Glutamate + H+ + Hydrogenobyrinate diamide (rxn11544; conditional)
  requires: Cobyrinic acid A,C-diamide synthase
ATP + L-Glutamate + 10-Formyltetrahydrofolate => ADP + Phosphate + H+ + 10-Formyl-THF-L-glutamate (rxn01210; conditional)
  requires: Folylpolyglutamate synthase (EC 6.3.2.17) AND Dihydrofolate synthase (EC 6.3.2.12)
0.5 O2 + H+ + Precorrin 3A => Precorrin 3B (rxn11545; conditional)
  requires: Cobalamin biosynthesis protein CobG
H2O + NAD + Mg-Protoporphyrin IX 13-monomethyl ester <=> NADH + H+ + 13(1)-Hydroxy-Mg-protoporphyrin IX 13-monomethyl ester (rxn11940; conditional)
  requires: Mg-protoporphyrin IX monomethyl ester oxidative cyclase (anaerobic) (EC 1.14.13.81)
NAD + 13(1)-Hydroxy-Mg-protoporphyrin IX 13-monomethyl ester <=> NADH + H+ + 13(1)-Oxo-Mg-protoporphyrin IX 13-monomethyl ester (rxn11941; conditional)
  requires: Mg-protoporphyrin IX monomethyl ester oxidative cyclase (anaerobic) (EC 1.14.13.81)
NAD + 13(1)-Oxo-Mg-protoporphyrin IX 13-monomethyl ester <=> NADH + 2 H+ + Divinylprotochlorophyllide (rxn11942; conditional)
  requires: Mg-protoporphyrin IX monomethyl ester oxidative cyclase (anaerobic) (EC 1.14.13.81)
H2O [cytosol] + ATP [cytosol] + Vitamin B12 [extracellular] => ADP [cytosol] + Phosphate [cytosol] + H+ [cytosol] + Vitamin B12 [cytosol] (rxn05187; conditional)
  requires: Vitamin B12 ABC transporter, permease component BtuC AND Vitamin B12 ABC transporter, ATPase component BtuD AND Vitamin B12 ABC transporter, B12-binding component BtuF AND Vitamin B12 ABC transporter, ATP-binding protein BtuD AND Vitamin B12 ABC transporter, permease protein BtuC AND Vitamin B12 ABC transporter, substrate-binding protein BtuF
H2O [cytosol] + ATP [cytosol] + Vitamin B12r [extracellular] => ADP [cytosol] + Phosphate [cytosol] + H+ [cytosol] + Vitamin B12r [cytosol] (rxn05515; conditional)
  requires: Vitamin B12 ABC transporter, ATPase component BtuD AND Vitamin B12 ABC transporter, permease component BtuC AND Vitamin B12 ABC transporter, B12-binding component BtuF